SCP2: pathway-derived functional interactions
Reactome functional interaction network. Organism: Homo sapiens.

- SCP2 is acted on by [catalysis] TYSND1.
- SCP2 is functionally linked, without direction, to [same complex, shared input] PEX10, PEX12, PEX13, PEX14, PEX2, PEX5.